A compound

Properties
  Formula: C21H18O11
  Exact mass: 446.0849
  Mol weight: 446.36

Reactions
  UDP-glucuronate + Baicalein <=> UDP + this compound (R09529, EC 2.4.1.253)
  this compound + H2O <=> Baicalein + D-Glucuronate (R09533, EC 3.2.1.167)

Classification
  Lipids > PK  Polyketides > PK12 Flavonoids > PK1211 Flavones and Flavonols
  Phytochemical compounds > Flavonoids > Flavonoids > Flavones
  Glycosides > O-glycosides > Flavonoid glycosides > Flavones and flavonols
  Dietary phytochemicals [br08012.html] > Flavonoids

The compound described above: Baicalin
KEGG compound C10025
Also called: Baicalein 7-O-glucuronide

Cross-references
  CAS: 21967-41-9
  PubChem: 12211
  LIPIDMAPS: LMPK12111081
  KNApSAcK: C00001024
  PDB-CCD: 0XE[PDBj]
  NIKKAJI: J94.473D
